OptFlux repository model iCAC490: vitamin B6 metabolism
Organism: Clostridium acetobutylicum ATCC 824
5 reactions and 2 genes.

1. ATP:pyridoxal 5'-phosphotransferase, EC 2.7.1.35
   ATP + Pyridoxal <=> ADP + Pyridoxal phosphate + 0.65 H+  (cytoplasm)
   Genes: CAC1622

2. NaN
   Pyridoxal phosphate + L-Glutamate => L-Glutamine + 0.79 H+ + D-Glyceraldehyde 3-phosphate + D-Ribulose 5-phosphate  (cytoplasm)
   Genes: Unassigned

3. ATP:pyridoxine 5'-phosphotransferase, EC 2.7.1.35
   ATP + Pyridoxine <=> ADP + 0.64 H+ + Pyridoxine phosphate  (cytoplasm)
   Genes: CAC1622

4. ATP:pyridoxal 5'-phosphotransferase, EC 2.7.1.35
   ATP + Pyridoxamine <=> ADP + 1.74 H+ + Pyridoxamine phosphate  (cytoplasm)
   Genes: CAC1622

5. O-Phospho-4-hydroxy-L-threonine phospho-lyase (adding water), EC 4.2.3.1
   H2O + 0.16 H+ + O-Phospho-4-hydroxy-L-threonine <=> Orthophosphate + 4-Hydroxy-L-threonine  (cytoplasm)
   Genes: Unassigned